Causal activity model. Organism: Mus musculus.

1. chromatin-protein adaptor activity, enabled by 5430402P08Rik [physical interaction: PMID 36200826]
   input: Ep300 [PMID  36200826]
   occurs in: nucleus [PMID  36200826]
   part of: negative regulation of heterochromatin formation (part of muscle cell differentiation) [PMID 36200826]
   directly positively regulates (+) step 2 (Smarca5 protein-RNA adaptor activity) [physical interaction: PMID  36200826]
   indirectly positively regulates (+) step 3 (5430402P08Rik transcription coactivator activity) [physical interaction: PMID  36200826]

2. protein-RNA adaptor activity, enabled by Smarca5 [mutant phenotype: PMID  36200826]
   input: 5430402P08Rik [PMID  36200826]; Ep300 [PMID  36200826]
   occurs in: nucleus [PMID  36200826]
   part of: negative regulation of heterochromatin formation [PMID 36200826]

3. transcription coactivator activity, enabled by 5430402P08Rik [mutant phenotype: PMID 36200826]
   occurs in: nucleus [PMID  36200826]

Gene products: 5430402P08Rik, Ep300, Smarca5

Model: lncMREF